TAC1: pathway-derived functional interactions
Reactome functional interaction network. Organism: Homo sapiens.

TAC1 is acted on by [catalysis, shared input] CYSLTR1, CYSLTR2.
TAC1 is functionally linked, without direction, to [same complex, shared input] GNA11, GNA14, GNA15, GNAQ, GNB1, GNG2, TACR1, TACR2.